Pathway figure: Pyridoxine 5′-phosphate oxidase is a novel therapeutic target and regulated by the TGFB signalling pathway in epithelial ovarian cancer
Paper: Pyridoxine 5′-phosphate oxidase is a novel therapeutic target and regulated by the TGF-β signalling pathway in epithelial ovarian cancer. Lingyun Zhang, et al. Cell Death Dis. 2017 Dec;8(12):3214. PMC5870590, F8
Text mining of the figure suggests these Mus musculus genes: pn, Pnp, Pnpo, pl

Caption: TGF-β1 binds to its type II receptor and recruits type I receptor to form a receptor complex, which then phosphorylates and activates intracellular transducer protein Smad2. MiR-143-3p is upregulated upon TGF-β1 stimulation and interacts with the 3′-UTR of PNPO mRNA, leading to a downregulation of PNPO expression. Blocking type I receptor by SB-431542 abolishes the TGF-β action. PNPO is upregulated in epithelial ovarian cancer cells. Knockdown of PNPO by RNA interference results in the inhibition of cell proliferation, migration and invasion, the induction of apoptosis, the retard of tumour formation and a negative feedback loop with Smad2 phosphorylation. Dietary pyridoxine (PN) and pyridoxamine (PM) serve as the main source of pyridoxine 5′-phosphate (PNP) and pyridoxamine phosphate (PMP). PNP and PMP are then converted to pyridoxal 5′-phosphate (PLP), an active form of vitamin B6, by the catalysing enzyme - pyridoxine 5′-phosphate oxidase (PNPO). PLP is finally hydrolysed to pyridoxal (PL). Increased PLP inhibits PNPO expression and cell proliferation
